Metabolic Pathway to Sphingosine-1-phosphate Synthesis and Migration from the Intracellular to Extracellular Space via Sphingosine-1-phosphate Transmembrane Transporters
Sphingosine-1-Phosphate: Its Pharmacological Regulation and the Treatment of Multiple Sclerosis: A Review Article. Stanley Cohan, et al. Biomedicines. 2020 Jul;8(7):227. PMC7400006, F1
